Pathway figure: Extracellular vesicles in podocyte autophagy in kidney disease
Paper: The role of extracellular vesicles in podocyte autophagy in kidney disease. Baichao Sun, et al. J Cell Commun Signal. 2021 Sep;15(3):299-316. PMC8222468, F2
Automatic matches of the figure's words to Homo sapiens gene names (unchecked): PML, RHEB, TSC1, EEF2K, TSC2, ATG13, EEF2, MLST8, MTOR, PTEN, ATG14, BNIP3

Caption: Pathways of autophagy in podocyte for: There are four best known pathways of autophagy in podocyte, with the mechanistic target of rapamycin(mTOR), AMPK, SIRT and PI3K/Akt. Autophagy is suppressed by the activation of mTOR1, activation of AMPK can restrain activation of mTOR1 and activate the autophagy. PI3K/Akt can suppress the autophagy via Rheb to enhance the mTOR1 pathway, the suppression of AMPK and SIRT1 further impairs autophagy in various kidney disease. ① Circulating platelet microparticles was associated with endothelial cells autophagy by the activation of mTORC pathways; ② Mesenchymal stem cell (MSC)-derived exosomes reduced the expression of phosphorylated mTOR/mTOR and enhance the expression of AMPK; ③ Adipose tissue-derived mesenchymal stem cells (AtMSC) derived exosomes had renoprotective functions via the regulation of NF-κB activities through SIRT1; ④ Exosomal miR-30la-3p may play an important role in promoting cellar autophagy via inhibit the expression of PTEN and activate the PI3K/AKT pathway and exosomal miR-10b may targeting and inhibiting the PI3K/Akt/mTOR pathway
